# urethanase
EC 3.5.1.75
Class: Hydrolases > Acting on carbon-nitrogen bonds, other than peptide bonds > In linear amides
Systematic name: urethane amidohydrolase (decarboxylating)
Also called: urethane hydrolase

Reaction:
  urethane + H2O = ethanol + CO2 + NH3

Reactions in KEGG:
  Urethane + H2O <=> Ethanol + CO2 + Ammonia (R02359)

Substrates:
  urethane; H2O

Products:
  ethanol; CO2; NH3

Orthologs:
  urethanase (amdA, K28935)

History:
  EC 3.5.1.75 created 1992

References:
  Kobashi K et al. Urethane-hydrolyzing enzyme from Citrobacter sp. Chem Pharm Bull (Tokyo) 38:1326-8 (1990) PMID:2393957
